Phenylpropanoid biosynthesis in Sinopodophyllum hexandrum (Himalayan may apple) (Podophyllum hexandrum)

Class: Aromatic compound metabolism

Member: Deoxypodophyllotoxin synthase, gene 2-ODD, UniProt A0A0N9HQ36, EC 1.14.20.8
  (-)-yatein + 2-oxoglutarate + O2 => (-)-deoxypodophyllotoxin + succinate + CO2 + H2O [RHEA:48744] PMID:26359402
  Cofactors: Fe(2+)
  Evidence for the pathway: experimental (PMID:26359402)
Member: Pluviatolide synthase, gene CYP719A23, UniProt L7T8H2, EC 1.14.19.72
  (-)-matairesinol + reduced [NADPH--hemoprotein reductase] + O2 => (-)-pluviatolide + oxidized [NADPH--hemoprotein reductase] + 2 H2O + H(+) [RHEA:49084] PMID:23161544, PMID:26359402
  Cofactors: heme
  Location: Membrane; Single-pass membrane protein
  Function: Cytochrome P450 involved in the biosynthesis of etoposide, a chemotherapeutic compound of the topoisomerase inhibitor family (PubMed:23161544, PubMed:26359402). Catalyzes the conversion of matairesinol to pluviatolide (PubMed:23161544, PubMed:26359402).
  Evidence for the pathway: experimental (PMID:23161544, PMID:26359402)
Member: Desmethyl-deoxy-podophyllotoxin synthase, gene CYP71BE54, UniProt A0A0N9HT29, EC 1.14.14.-
  (-)-deoxypodophyllotoxin + reduced [NADPH--hemoprotein reductase] + O2 => (-)-4'-desmethyl-deoxypodophyllotoxin + formaldehyde + oxidized [NADPH--hemoprotein reductase] + H2O + H(+) [RHEA:65572] PMID:26359402
  Cofactors: heme
  Location: Membrane; Single-pass membrane protein
  Evidence for the pathway: experimental (PMID:26359402)
Member: Desmethylyatein synthase, gene CYP71CU1, UniProt A0A0N9HTU1, EC 1.14.14.131
  (-)-bursehernin + reduced [NADPH--hemoprotein reductase] + O2 => (-)-5'-demethylyatein + oxidized [NADPH--hemoprotein reductase] + H2O + H(+) [RHEA:49028] PMID:26359402
  Cofactors: heme
  Location: Membrane; Single-pass membrane protein
  Evidence for the pathway: experimental (PMID:26359402)
Member: Demethylepipodophyllotoxin synthase, gene CYP82D61, UniProt A0A0N7F297, EC 1.14.14.132
  (-)-4'-desmethyl-deoxypodophyllotoxin + reduced [NADPH--hemoprotein reductase] + O2 => 4'-demethylepipodophyllotoxin + oxidized [NADPH--hemoprotein reductase] + H2O + H(+) [RHEA:49032] PMID:26359402
  Cofactors: heme
  Location: Membrane; Single-pass membrane protein
  Function: Cytochrome P450 involved in the biosynthesis of etoposide, a chemotherapeutic compound of the topoisomerase inhibitor family (PubMed:26359402). Catalyzes the hydroxylation of deoxypodophyllotoxin to form epipodophyllotoxin (PubMed:26359402).
  Evidence for the pathway: experimental (PMID:26359402)
Member: Dirigent protein, gene DIR, UniProt Q1ZZU9
  Location: Secreted, extracellular space, apoplast
  Function: Dirigent proteins impart stereoselectivity on the phenoxy radical-coupling reaction, yielding optically active lignans from two molecules of coniferyl alcohol in the biosynthesis of lignans, flavonolignans, and alkaloids and thus plays a central role in plant secondary metabolism (By similarity). Also involved in the biosynthesis of etoposide, a chemotherapeutic compound of the topoisomerase inhibitor family (PubMed:26359402).
  Evidence for the pathway: experimental (PMID:26359402)
Member: Desmethyl-yatein O-methyltransferase, gene OMT1, UniProt A0A0N9HTA1, EC 2.1.1.330
  (-)-5'-demethylyatein + S-adenosyl-L-methionine => (-)-yatein + S-adenosyl-L-homocysteine + H(+) [RHEA:49040] PMID:26359402
  Function: O-methyltransferase involved in the biosynthesis of etoposide, a chemotherapeutic compound of the topoisomerase inhibitor family (PubMed:26359402). Catalyzes the methylation of (-)-5'-demethylyatein to produce (-)-yatein (PubMed:26359402).
  Evidence for the pathway: experimental (PMID:26359402)
Member: Pluviatolide O-methyltransferase, gene OMT3, UniProt A0A0N9HMN6, EC 2.1.1.323
  (-)-pluviatolide + S-adenosyl-L-methionine => (-)-bursehernin + S-adenosyl-L-homocysteine + H(+) [RHEA:49036] PMID:26359402
  Function: O-methyltransferase involved in the biosynthesis of etoposide, a chemotherapeutic compound of the topoisomerase inhibitor family (PubMed:26359402). Catalyzes the methylation of (-)-pluviatolide to produce (-)-bursehernin (PubMed:26359402).
  Evidence for the pathway: experimental (PMID:26359402)
Member: Bifunctional pinoresinol-lariciresinol reductase, gene PLR, UniProt B0LL23, EC 1.23.1.2, 1.23.1.1
  (-)-secoisolariciresinol + NADP(+) => (+)-lariciresinol + NADPH + H(+) [RHEA:34423] PMID:26359402
  (+)-lariciresinol + NADP(+) => (+)-pinoresinol + NADPH + H(+) [RHEA:34419] PMID:26359402
  Evidence for the pathway: experimental (PMID:26359402)
Member: Secoisolariciresinol dehydrogenase, gene SDH, UniProt A3F5F0, EC 1.1.1.331
  (-)-secoisolariciresinol + 2 NAD(+) => (-)-matairesinol + 2 NADH + 2 H(+) [RHEA:33887] PMID:26359402
  Function: Oxidoreductase involved in lignan biosynthesis (PubMed:26359402). Also involved in the biosynthesis of etoposide, a chemotherapeutic compound of the topoisomerase inhibitor family (PubMed:26359402). Catalyzes the stereospecific conversion of (-)-secoisolariciresinol to (-)-matairesinol via a lactol intermediate (PubMed:26359402).
  Evidence for the pathway: experimental (PMID:26359402)
